Simplified representation of the complement system, divided into pattern recognition molecules (PRMs), pathway specific and common components as well as inhibitors
Complement Activation as a Helping Hand for Inflammophilic Pathogens and Cancer. Marcin Okrój, et al. Front Immunol. 2018;9:3125. PMC6335266, Figure 1

A simplified representation of the complement system, divided into pattern recognition molecules (PRMs), pathway specific and common components as well as inhibitors.

Candidate Homo sapiens genes, from OCR of the figure and alias matching: CD46, CD55, CD59, C3, C2, VTN, C4B, C4A, C5, C6, C7, C9
